Cadmium Chloride
Metaphire posthuma, Comparative Toxicogenomics Database, MeSH D019256

Cadmium Chloride results in increased expression of mRNA:
- MT2 (PMID 18834958)
